sulfoacetate + ATP + CoA = sulfoacetyl-CoA + ADP + phosphate
Rhea reaction RHEA:76683

Participants:
- sulfoacetate [sulfonatoacetate]: CHEBI:58824; formula C2H2O5S, charge -2; SMILES O=C([O-])CS(=O)(=O)[O-]
- ATP [ATP(4−)]: CHEBI:30616; formula C10H12N5O13P3, charge -4; SMILES Nc1ncnc2c1ncn2[C@@H]1O[C@H](COP(=O)([O-])OP(=O)([O-])OP(=O)([O-])[O-])[C@@H](O)[C@H]1O
- CoA [coenzyme A(4−)]: CHEBI:57287; formula C21H32N7O16P3S, charge -4; SMILES CC(C)(COP(=O)([O-])OP(=O)([O-])OC[C@H]1O[C@@H](n2cnc3c(N)ncnc32)[C@H](O)[C@@H]1OP(=O)([O-])[O-])[C@@H](O)C(=O)NCCC(=O)NCCS
- sulfoacetyl-CoA [sulfoacetyl-CoA(5−)]: CHEBI:61994; formula C23H33N7O20P3S2, charge -5; SMILES CC(C)(COP(=O)([O-])OP(=O)([O-])OC[C@H]1O[C@@H](n2cnc3c(N)ncnc32)[C@H](O)[C@@H]1OP(=O)([O-])[O-])[C@@H](O)C(=O)NCCC(=O)NCCSC(=O)CS(=O)(=O)[O-]
- ADP [ADP(3−)]: CHEBI:456216; formula C10H12N5O10P2, charge -3; SMILES Nc1ncnc2c1ncn2[C@@H]1O[C@H](COP(=O)([O-])OP(=O)([O-])[O-])[C@@H](O)[C@H]1O
- phosphate [hydrogenphosphate]: CHEBI:43474; formula HO4P, charge -2; SMILES O=P([O-])([O-])O
Reaction SMILES (left to right): O=C([O-])CS(=O)(=O)[O-].NC1=NC=NC2=C1N=CN2[C@@H]1O[C@H](COP(=O)([O-])OP(=O)([O-])OP(=O)([O-])[O-])[C@@H](O)[C@H]1O.CC(C)(COP(=O)([O-])OP(=O)([O-])OC[C@H]1O[C@@H](N2C=NC3=C2N=CN=C3N)[C@H](O)[C@@H]1OP(=O)([O-])[O-])[C@@H](O)C(=O)NCCC(=O)NCCS>>CC(C)(COP(=O)([O-])OP(=O)([O-])OC[C@H]1O[C@@H](N2C=NC3=C2N=CN=C3N)[C@H](O)[C@@H]1OP(=O)([O-])[O-])[C@@H](O)C(=O)NCCC(=O)NCCSC(=O)CS(=O)(=O)[O-].NC1=NC=NC2=C1N=CN2[C@@H]1O[C@H](COP(=O)([O-])OP(=O)([O-])[O-])[C@@H](O)[C@H]1O.O=P([O-])([O-])O
Status: approved, chemically balanced.
Cross-references: MetaCyc RXN-11673

Enzymes curated in Swiss-Prot (4 proteins, 2 organisms):
- Acholeplasma sp: sqwL, ADP-forming sulfoacetate-CoA ligase subunit SqwL (A0A3A6N9V6; physiological direction right-to-left; experimental; PMID:37404184); sqwK, ADP-forming sulfoacetate-CoA ligase subunit SqwK (A0A3A6NE59; physiological direction right-to-left; experimental; PMID:37404184)
- Bilophila wadsworthia (strain 3_1_6): sauD, ADP-forming sulfoacetate-CoA ligase subunit SauD (E5Y8P7; physiological direction left-to-right; experimental; PMID:37414148); sauC, ADP-forming sulfoacetate-CoA ligase subunit SauC (E5Y8P8; physiological direction left-to-right; experimental; PMID:37414148)

Literature: PMID:37404184, PMID:37414148
